Amphetamine Drug Metabolism Action Pathway (SMP0142645, PW144313)

Organism: Homo sapiens
Category: Metabolite Pathway / Drug Action

Compounds and other labels in the diagram
Amphetamine